Organism: Escherichia coli K-12
EC: 3.5.1.-; 3.5.1.19

Reactions catalysed:
Niacinamide + Water => Ammonium + Nicotinic acid

Function:
Involved in catalytic activity. Nicotinamide + H(2)O = nicotinate + NH(3).

Enzyme or complex: NICOTINAMIDASE (Pyrazinamidase/nicotinamidase, pncA, UniProt P21369)